ZNF652 (zinc finger protein 652)
Signalling relations curated in SPIKE. Organism: Homo sapiens.

Member of: CBFA2T3-ZNF652 (complex)
Upstream: ERBB4 inhibits (-) the regulation of TCF12 by CBFA2T3-ZNF652 by transcription regulation, acting on ZNF652 [Linggi 2006, PMID 16815842]
Interacts with: CBFA2T2 (Y2H) [PMID 17145710]; RUNX1T1 (Y2H) [PMID 16966434, 17145710]; PPP1R13B (IP) [PMID 16966434]; CBFA2T3 (Y2H) [PMID 16966434, 17145710]